Current understanding of the cGAS-STING signaling pathway: Structure, regulatory mechanisms, and related diseases
Current understanding of the cGAS-STING signaling pathway: Structure, regulatory mechanisms, and related diseases. Jing Pan, et al. Zool Res. 2023 Jan 18;44(1):183-218. PMC9841179, F4

Post-translational modifications of cGAS and STING

Candidate Homo sapiens genes, from OCR of the figure and alias matching: KAT5, RNF111, TRIM38, TRIM56, SENP7, HDAC3, USP14, CLU, CGAS, PRMT5, TTLL6, TTLL4, CDK1, TRIM32, RNF26, MUL1, SYK, OTUD5, TBK1, TRIM13, RNF5, PTPN1, PTPN2, TRIM29, PPM1A, ULK1, PPP6C
Candidate Mus musculus genes, from OCR of the figure and alias matching: Kat5, Rnf111, Trim38, Trim56, Senp7, Hdac3, Usp14, ac, Clu, Cgas, am, Prmt5, Ttll6, Ttll4, Cdk1, Trim32, Rnf26, Mul1, Syk, Otud5, Tbk1, Trim13, Rnf5, Ptpn1, Ptpn2, Trim30a, Trim29, Ppm1a, Ulk1, Ppp6c
